Relations of Homo sapiens NUDT19 in Comparative Toxicogenomics Database, through Pathway Commons
Pathway Commons computed the links between genes from records about chemicals. Many just mean that two genes share a chemical or a treatment in the cited papers.

NUDT19 has its expression controlled by INS [PMID 28628672].
NUDT19 has its state changed by CXCL8 [PMID 25435355, 28238931]; HSPA1A [PMID 25435355, 31730894].
NUDT19 is affected by 17beta-estradiol [PMID 23019147]; 3-isobutyl-1-methyl-7H-xanthine [PMID 28628672]; 4,4'-sulfonyldiphenol [PMID 34186270]; Bisphenol B [PMID 34186270]; CGP 52608 [PMID 28238834]; Copper [PMID 20971185]; N(alpha)-methyl-L-tryptophan [PMID 31054353]; all-trans-retinoic acid [PMID 21934132]; benzo[a]pyrene [PMID 25435355]; bisphenol A [PMID 34186270]; bisphenol F [PMID 28628672]; carbamazepine [PMID 25979313]; copper(II) sulfate [PMID 19549813]; cyclosporin A [PMID 20106945]; dexamethasone [PMID 28628672]; dicrotophos [PMID 28302478]; doxorubicin [PMID 29803840]; hydrogen peroxide [PMID 20044591]; indometacin [PMID 28628672]; ivermectin [PMID 32959892]; sunitinib [PMID 31533062]; trichostatin A [PMID 28542535]; urethane [PMID 28818685]; valproic acid [PMID 17292431, 23179753, 25979313].
NUDT19 is in a complex with RORA.